Abbreviated polyamine synthesis pathway
Polyamines and suicide risk. Gustavo Turecki. Mol Psychiatry. ;18(12):1242-1243. PMC5293538, F1

Abbreviated polyamine synthesis pathway. SAT1, spermidine/spermine N1-acetyltransferase; AGMAT, agmatinase; ODC, ornithine decarboxylase; SRM, spermidine synthase; SMS, spermine synthase; PAO, polyamine oxidase.

Possible Homo sapiens genes, matched automatically to the figure's text: SMS, SRM, AGMAT, SAT1
